Pathway figure: NRF2–ARE pathway
Paper: Nitroxidative Stress, Cell—Signaling Pathways, and Manganese Porphyrins: Therapeutic Potential in Neuropathic Pain. Álvaro José Chávez Silva, et al. Int J Mol Sci. 2025 Mar;26(5). PMC11900433, F5
Text mining of the figure suggests these Homo sapiens genes: RBX1, CUL3, KEAP1

Caption: NRF2–ARE pathway. (A). Constitutive conditions of normal Nrf2 degradation by ubiquitination process in the cytoplasm. (B). Oxidative stress conditions of Nrf2 release by KEAP1 and translocation to the nucleus towards DNA regions responsible for the ARE encoding. AOx: antioxidant; Elect: electrolytic stressors; Ubi: ubiquitin
